Organism: Caulobacter sp. (strain K31)

Sub-pathway: beta-alanine from L-aspartate
Step 1 of 1: Aspartate 1-decarboxylase, gene panD (Caul_3536), UniProt B0T725, EC 4.1.1.11
  L-aspartate + H(+) = beta-alanine + CO2 [RHEA:19497]
  Cofactors: pyruvate
  Location: Cytoplasm
  Function: Catalyzes the pyruvoyl-dependent decarboxylation of aspartate to produce beta-alanine.
  Evidence for the pathway: by sequence model

Pathway: (R)-pantothenate biosynthesis (cofactor biosynthesis) in Caulobacter sp. (strain K31).
